A scenario is the conversion of a defined substrate into a defined product. Each reaction list is pooled over the scenarios named above it and their alternative paths, so a single conversion may use only some of its reactions.

Scenarios: GDP to ppGpp; GTP to ppGpp; ppGpp to GDP
  ATP + GTP <=> AMP + Guanosine 5'-triphosphate,3'-diphosphate (EC 2.7.6.5)
  H2O + Guanosine 5'-triphosphate,3'-diphosphate => Phosphate + H+ + Guanosine 3',5'-bis(diphosphate) (EC 3.6.1.11, 3.6.1.40)
  H2O + Guanosine 3',5'-bis(diphosphate) => PPi + GDP + H+ (EC 3.1.7.2)

Name of this SEED subsystem: Stringent Response, (p)ppGpp metabolism